# DDB2 (damage specific DNA binding protein 2)

Organism: Homo sapiens
Source: CollecTRI2
Regulator class: other regulator or complex
Content: signed links from curated resources and from text mining of abstracts (ExTRI2); counts in brackets are statements of an increase or a decrease

Repressed targets (2):
- BCL2 (BCL2 apoptosis regulator): TRRUST; PMID 20013802
- SOD2 (superoxide dismutase 2): TRRUST; PMID 18431487

Targets with no sign in the literature, given a negative sign by the database's default rules (1):
- XPA (XPA, DNA damage recognition and repair factor): TRRUST; PMID 24953096
